# mt-tRNA synthetases

Organism: Homo sapiens
Source: MitoCarta3.0 (Rath et al. 2021, PMID:33174596)

Members (22):
- AARS2 (alanyl-tRNA synthetase 2, mitochondrial): (matrix)
- CARS2 (cysteinyl-tRNA synthetase 2, mitochondrial): (matrix)
- DARS2 (aspartyl-tRNA synthetase 2, mitochondrial): (matrix)
- EARS2 (glutamyl-tRNA synthetase 2, mitochondrial): (matrix)
- FARS2 (phenylalanyl-tRNA synthetase 2, mitochondrial): (matrix)
- GARS1 (glycyl-tRNA synthetase 1): (matrix)
- GATB (glutamyl-tRNA amidotransferase subunit B): (matrix)
- GATC (glutamyl-tRNA amidotransferase subunit C): (matrix)
- HARS2 (histidyl-tRNA synthetase 2, mitochondrial): (matrix)
- IARS2 (isoleucyl-tRNA synthetase 2, mitochondrial): (matrix)
- KARS1 (lysyl-tRNA synthetase 1): (matrix)
- LARS2 (leucyl-tRNA synthetase 2, mitochondrial): (matrix)
- MARS2 (methionyl-tRNA synthetase 2, mitochondrial): (matrix)
- NARS2 (asparaginyl-tRNA synthetase 2, mitochondrial): (matrix)
- PARS2 (prolyl-tRNA synthetase 2, mitochondrial): (matrix)
- QRSL1 (glutaminyl-tRNA amidotransferase subunit QRSL1): (matrix)
- RARS2 (arginyl-tRNA synthetase 2, mitochondrial): (matrix)
- SARS2 (seryl-tRNA synthetase 2, mitochondrial): (matrix)
- TARS2 (threonyl-tRNA synthetase 2, mitochondrial): (matrix)
- VARS2 (valyl-tRNA synthetase 2, mitochondrial): (matrix)
- WARS2 (tryptophanyl tRNA synthetase 2, mitochondrial): (matrix)
- YARS2 (tyrosyl-tRNA synthetase 2): (matrix)

Parent terms: is a Translation
